# exuR

Organism: Escherichia coli K-12 MG1655
Source: RegulonDB 14.5
Location: 3246652-3247428, forward strand
Promoter sequences: the transcription start is the capital letter

Genes in order:
1. exuR (b3094): DNA-binding transcriptional repressor ExuR

Transcription units:
- exuR, from promoter exuRp2 (sigma70), start -34 from exuR, sequence ccttctcaggcggctttttcatcactgcgagtagagctaaactcgcaaaagtggtataacAaatatagtctgccgtatcat; repressed by ExuR, UxuR, CRP-cyclic-AMP. Weak evidence, PMID 6808145.
